MNXR106393: NADPH:ferricytochrome-c2 oxidoreductase

Reaction: H(+) + 2 a reduced cytochrome c2 + NADP(+) = 2 an oxidized cytochrome c2 + NADPH
Mass and charge balanced.
Compounds:
- H(+) (MNXM1; mnx:PROTON), H, charge 1, SMILES [H+]
- a reduced cytochrome c2 (MNXM5156; metacycM:Reduced-cytochromes-c2), C34H32FeN4O4S2*2, charge -2, SMILES [*]SC(C)C1=C(C)C2=CC3=C(C(C)S[*])C(C)=C4C=C5C(C)=C(CCC(=O)[O-])C6=[N+]5[Fe-2]5(N7C(=CC1=[N+]25)C(C)=C(CCC(=O)[O-])C7=C6)N43
- NADP(+) (MNXM5; chebi:58349), C21H25N7O17P3, charge -3, SMILES NC(=O)C1=CC=C[N+]([C@@H]2O[C@H](COP(=O)([O-])OP(=O)([O-])OC[C@H]3O[C@@H](N4C=NC5=C4N=CN=C5N)[C@H](OP(=O)([O-])[O-])[C@@H]3O)[C@@H](O)[C@H]2O)=C1
- an oxidized cytochrome c2 (MNXM5155; metacycM:Oxidized-cytochromes-c2), C34H32FeN4O4S2*2, charge -1, SMILES [*]SC(C)C1=C(C)C2=CC3=C(C(C)S[*])C(C)=C4C=C5C(C)=C(CCC(=O)[O-])C6=[N+]5[Fe-]5(N7C(=CC1=[N+]25)C(C)=C(CCC(=O)[O-])C7=C6)N43
- NADPH (MNXM738702; chebi:57783), C21H26N7O17P3, charge -4, SMILES NC(=O)C1=CN([C@@H]2O[C@H](COP(=O)([O-])OP(=O)([O-])OC[C@H]3O[C@@H](N4C=NC5=C4N=CN=C5N)[C@H](OP(=O)([O-])[O-])[C@@H]3O)[C@@H](O)[C@H]2O)C=CC1
EC numbers: 1.6.2.5 (NADPH--cytochrome-c2 reductase)

The same reaction in each source database:
- KEGG R00108 (NADPH:ferricytochrome-c2 oxidoreductase): NADPH + 2 Ferricytochrome c2 <=> NADP+ + 2 Ferrocytochrome c2 + H+
- MetaCyc NADPH--CYTOCHROME-C2-REDUCTASE-RXN: 2 an oxidized cytochrome c2 + NADPH => 2 a reduced cytochrome c2 + NADP+ + H+
- ModelSEED rxn05774 (NADPH:ferricytochrome-c2 oxidoreductase; R00108): NADPH + H+ + 2 Ferricytochrome c2 = NADP + 2 Ferrocytochrome c2
- ModelSEED rxn20265 (cytochrome c2 reductase (reduced nicotinamide adinine dinucleotide phosphate, NADPH); NADPH--CYTOCHROME-C2-REDUCTASE-RXN.c; NADPH-cytochrome-c2 reductase; NADPH:ferricytochrome-c2 oxidoreductase; cytochrome c2 reductase (reduced nicotinamide adenine dinucleotide phosphate)): NADPH + 2 Oxidized-cytochromes-c2 = NADP + H+ + 2 Reduced-cytochromes-c2
